A compound

Properties
- Formula: C13H17NO3
- Exact mass: 235.1208
- Mol weight: 235.28

Classification
- Narcotics and psychotropics in Japan [br08308.html] > Narcotics by Cabinet Order Article 1 (163 substances)

Name of this compound: Eutylone
KEGG compound C22708
Also called: 2-Ethylamino-1-(3,4-methylenedioxyphenyl)butane-1-one

Cross-references
- CAS: 802855-66-9
- PubChem: 497620063
